lipid metabolism:Glycerophospholipid metabolism in an organism that the file does not name
Subsystem of OptFlux repository model iCY1106, a genome-scale metabolic model of an organism that the file does not name. It holds 2 reactions and 7 genes.

- H+ + H2O + phosphatidylcholine -> 0.179 Palmitic acid + 0.025 octadecanoate + 0.0054 Icosanoic acid + 0.01 Docosanoic acid + 0.073 octadecenoate + 0.169 linoleate + 0.0486 gamma-Linolenic acid + 0.005 Eicosenoic acid + 0.052 Icosadienoic acid + 0.434 arachidonic acid + 1-acylglycerophosphocholine in the cytoplasm. Phosphatidylcholine 2-acylhydrolase (EC 3.1.1.4), encoded by (MA-073-506) or (MA-101-497) or (MA-067-163) or (MA-101-668).
- H2O + 1-acylglycerophosphocholine -> H+ + carboxylate + sn-glycero-3-Phosphocholine in the cytoplasm. Lysophospholipase (EC 3.1.1.5), encoded by (MA-090-247) or (MA-153-675) or (MA-184-266) or (MA-067-163).